MNXR102952: Phospholipid: diacylglycerol acyltransferase (18:1(9Z))

Reaction: 1,2-Diacyl-sn-glycerol (1-(9Z)-octadecenoyl,2-(11Z)-octadecenoyl, 18:1(9Z)/18:1(11Z)) + 1-octadecanoyl,2-(9Z)-octadecenoyl-sn-glycerol 3-phosphate = 1-octadecanoyl-sn-glycero-3-phosphate + TG(18:1(9Z)/18:1(11Z)/18:1(9Z))[iso3]
Not balanced or not checked.
Compounds:
- 1,2-Diacyl-sn-glycerol (1-(9Z)-octadecenoyl,2-(11Z)-octadecenoyl, 18:1(9Z)/18:1(11Z)) (MNXM145573; biggM:12dgr1819Z18111Z)
- 1-octadecanoyl,2-(9Z)-octadecenoyl-sn-glycerol 3-phosphate (MNXM145678; biggM:pa1801819Z)
- 1-octadecanoyl-sn-glycero-3-phosphate (MNXM734212; chebi:74565), C21H41O7P, charge -2, SMILES CCCCCCCCCCCCCCCCCC(=O)OC[C@@H](O)COP(=O)([O-])[O-]
- TG(18:1(9Z)/18:1(11Z)/18:1(9Z))[iso3] (MNXM85618; chebi:88970), C57H104O6, charge 0, SMILES CCCCCC/C=C\CCCCCCCCCC(=O)OC(COC(=O)CCCCCCC/C=C\CCCCCCCC)COC(=O)CCCCCCC/C=C\CCCCCCCC

The same reaction in each source database:
- BiGG PLDAGAT1819Z18111Z1819Z2 (Phospholipid: diacylglycerol acyltransferase (18:1(9Z))): 1-octadecanoyl-sn-glycerol 3-phosphate + Triacylglycerol (18:1(9Z)/18:1(11Z)/18:1(9Z)) = 1,2-Diacyl-sn-glycerol (1-(9Z)-octadecenoyl,2-(11Z)-octadecenoyl, 18:1(9Z)/18:1(11Z)) + 1-octadecanoyl,2-(9Z)-octadecenoyl-sn-glycerol 3-phosphate
- ModelSEED rxn35072 (phospholipid: diacylglycerol acyltransferase (18:1(9Z)); R_PLDAGAT1819Z18111Z1819Z2): 1,2-Diacyl-sn-glycerol (1-(9Z)-octadecenoyl,2-(11Z)-octadecenoyl, 18:1(9Z)/18:1(11Z)) + 1-octadecanoyl,2-(9Z)-octadecenoyl-sn-glycerol 3-phosphate = 1-octadecanoyl-sn-glycerol 3-phosphate + Triacylglycerol (18:1(9Z)/18:1(11Z)/18:1(9Z))
